# Gamma-aminobutyric acid receptor subunit epsilon (gene GABRE, UniProt P78334, HMDBP08208); also called GABA(A) receptor subunit epsilon

Organism: Homo sapiens
Location: Cell membrane; Multi-pass membrane protein; Multi-pass membrane protein; Cell junction; synapse; postsynaptic cell membrane
General function: Involved in ion transport
Specific function: GABA, the major inhibitory neurotransmitter in the vertebrate brain, mediates neuronal inhibition by binding to the GABA/benzodiazepine receptor and opening an integral chloride channel
Domains: Neur_chan_LBD (PF02931), Neur_chan_memb (PF02932)

## Associated metabolites
Chloride ion; gamma-Aminobutyric acid; Lorazepam (PMID 20138190, 11752090, 18384456); Temazepam (PMID 18384456, 20138190); Clobazam (PMID 11752090, 18384456); Alpha-hydroxyalprazolam (PMID 18384456); Chlordiazepoxide (PMID 11752090, 18384456); Adinazolam (PMID 6320036, 6148400); Clorazepate (PMID 11752090, 18384456); Midazolam (PMID 11752090, 18384456); Flurazepam (PMID 11752090, 18384456); Halazepam (PMID 6738302, 2867566); Oxazepam (PMID 11752090, 18384456); Triazolam (PMID 11752090, 18384456); Clonazepam (PMID 11752090, 18384456); Estazolam (PMID 639854, 2889803); Bromazepam (PMID 18384456); Clotiazepam (PMID 18855614); Fludiazepam (PMID 2857046); Ketazolam (PMID 11752090, 18384456); Prazepam (PMID 7773620); Quazepam (PMID 3017690, 2892106); Cinolazepam (PMID 7849137); Nitrazepam (PMID 11752090, 18384456); Ethanol (PMID 17591544, 12921221); Benzodiazepine

## Gene Ontology
Component: cell part; postsynaptic membrane; membrane; membrane part; intrinsic to membrane; integral to membrane
Function: molecular transducer activity; gaba-a receptor activity; gaba receptor activity; extracellular ligand-gated ion channel activity; ligand-gated ion channel activity; ion channel activity; ion transmembrane transporter activity; substrate-specific transmembrane transporter activity; transmembrane transporter activity; transmembrane receptor activity; receptor activity; transporter activity; signal transducer activity
Process: ion transport; transport; establishment of localization

## References
PMID 9039914, PMID 9339354, PMID 9084408